MNXR170826: reaction in the MetaNetX namespace

Reaction: NADH + (R)-2-methyl-3-oxopropanoate + H(+) = (R)-3-hydroxy-2-methylpropanoate + NAD(+)
Mass and charge balanced.
Compounds:
- NADH (MNXM10; chebi:57945), C21H27N7O14P2, charge -2, SMILES NC(=O)C1=CN([C@@H]2O[C@H](COP(=O)([O-])OP(=O)([O-])OC[C@H]3O[C@@H](N4C=NC5=C4N=CN=C5N)[C@H](O)[C@@H]3O)[C@@H](O)[C@H]2O)C=CC1
- (R)-2-methyl-3-oxopropanoate (MNXM13749; chebi:141212), C4H5O3, charge -1, SMILES C[C@H](C=O)C(=O)[O-]
- H(+) (MNXM1; mnx:PROTON), H, charge 1, SMILES [H+]
- (R)-3-hydroxy-2-methylpropanoate (MNXM1105920; chebi:141211), C4H7O3, charge -1, SMILES C[C@H](CO)C(=O)[O-]
- NAD(+) (MNXM8; chebi:57540), C21H26N7O14P2, charge -1, SMILES NC(=O)C1=CC=C[N+]([C@@H]2O[C@H](COP(=O)([O-])OP(=O)([O-])OC[C@H]3O[C@@H](N4C=NC5=C4N=CN=C5N)[C@H](O)[C@@H]3O)[C@@H](O)[C@H]2O)=C1

The same reaction in each source database:
- Rhea 56972: (R)-3-hydroxy-2-methylpropanoate + NAD(+) = (R)-2-methyl-3-oxopropanoate + NADH + H(+)
